Reaction: Phosphate + beta-D-Glucosyl-1,4-N-acetyl-D-glucosamine <-> N-Acetyl-D-glucosamine + D-Glucose 1-phosphate (SABIO-RK)

Vibrio proteolyticus: Hexosyltransferases (EC 2.4.1), chbP (Q76IQ9). Source: Reaction mechanism of chitobiose phosphorylase from Vibrio proteolyticus: identification of family 36 glycosyltransferase in Vibrio (PMID 13678418).
  - Phosphate + beta-D-Glucosyl-1,4-N-acetyl-D-glucosamine => D-Glucose 1-phosphate + N-Acetyl-D-glucosamine; recombinant; pH 7.5, 30 °C; Km(beta-D-Glucosyl-1,4-N-acetyl-D-glucosamine) 0.069 ± 0.006 M, kcat/Km(beta-D-Glucosyl-1,4-N-acetyl-D-glucosamine) 47 ± 1 M^-1 s^-1, kcat 3.3 ± 0.2 s^-1, concentration(Phosphate) 0.005 M
  - D-Glucose 1-phosphate + N-Acetyl-D-glucosamine => Phosphate + beta-D-Glucosyl-1,4-N-acetyl-D-glucosamine; recombinant; pH 7.5, 30 °C; concentration(N-Acetyl-D-glucosamine) 0.005 M, Km(D-Glucose 1-phosphate) 0.013 ± 0.0003 M, kcat/Km(D-Glucose 1-phosphate) 37 ± 6 M^-1 s^-1, concentration(D-Glucose 1-phosphate) 0.00012 to 0.012 M, kcat 0.48 ± 0.04 s^-1
  - D-Glucose 1-phosphate + N-Acetyl-D-glucosamine => Phosphate + beta-D-Glucosyl-1,4-N-acetyl-D-glucosamine; rate law Substrate inhibition; recombinant; pH 7.5, 30 °C; kcat 0.72 ± 0.11 s^-1, Km(N-Acetyl-D-glucosamine) 0.0064 M, Ki(N-Acetyl-D-glucosamine) 0.0108 M, concentration(D-Glucose 1-phosphate) 0.012 M, concentration(N-Acetyl-D-glucosamine) 0 to 0.1 M